Kinetic measurements of one enzymatic reaction
Homo sapiens: phosphatidylinositol-4,5-bisphosphate 3-kinase (EC 2.7.1.153), IPMK (Q8NFU5). Source: Crystallographic and kinetic analyses of human IPMK reveal disordered domains modulate ATP binding and kinase activity (PMID 30420721).
  - forward direction; rate law Michaelis-Menten; recombinant; 37 °C; concentration(ATP) 0.01 M, kcat 4.4 ± 0.2 s^-1, kcat/Km(1-Phosphatidyl-D-myo-inositol 4,5-bisphosphate) 1.2e+05 M^-1 s^-1, concentration(unknown compound) 1e-08 M, Km(1-Phosphatidyl-D-myo-inositol 4,5-bisphosphate) 3.9e-05 ± 5e-06 M
  - forward direction; rate law Michaelis-Menten; recombinant; 37 °C; kcat/Km(ATP) 7.1e+04 ± 6 M^-1 s^-1, concentration(unknown compound) 1e-08 M, Km(ATP) 6.1e-05 ± 6e-06 M, concentration(1-Phosphatidyl-D-myo-inositol 4,5-bisphosphate) 0.0003 M, kcat 4.4 ± 0.2 s^-1
  - forward direction; rate law Michaelis-Menten; recombinant; 37 °C; kcat/Km(1-Phosphatidyl-D-myo-inositol 4,5-bisphosphate) 2e+05 M^-1 s^-1, kcat 7.5 ± 0.3 s^-1, concentration(ATP) 0.01 M, concentration(unknown compound) 1e-08 M, Km(1-Phosphatidyl-D-myo-inositol 4,5-bisphosphate) 3.7e-05 ± 5e-06 M
  - forward direction; rate law Michaelis-Menten; recombinant; 37 °C; kcat 7.5 ± 0.3 s^-1, concentration(1-Phosphatidyl-D-myo-inositol 4,5-bisphosphate) 0.0003 M, concentration(unknown compound) 1e-08 M, Km(ATP) 9.4e-05 ± 1.1e-05 M, kcat/Km(ATP) 8e+04 ± 6 M^-1 s^-1
  - forward direction; rate law Michaelis-Menten; recombinant; 37 °C; kcat/Km(1-Phosphatidyl-D-myo-inositol 4,5-bisphosphate) 2e+05 M^-1 s^-1, concentration(unknown compound) 1e-08 M, kcat 7.4 ± 0.8 s^-1, concentration(ATP) 0.01 M, Km(1-Phosphatidyl-D-myo-inositol 4,5-bisphosphate) 3.6e-05 ± 4e-06 M
  - forward direction; rate law Michaelis-Menten; recombinant; 37 °C; concentration(1-Phosphatidyl-D-myo-inositol 4,5-bisphosphate) 0.0003 M, Km(ATP) 0.0003 ± 6.4e-05 M, kcat/Km(ATP) 2.5e+04 M^-1 s^-1, kcat 7.4 ± 0.8 s^-1, concentration(unknown compound) 1e-08 M
Rattus norvegicus: phosphatidylinositol-4,5-bisphosphate 3-kinase (EC 2.7.1.153), Ipmk (Q99NI4). Source: Inositol polyphosphate multikinase is a nuclear PI3-kinase with transcriptional regulatory activity (PMID 16123124).
  - forward direction; tissue hepatocyte; rate law Michaelis-Menten; recombinant; pH 7.4, 37 °C; concentration(unknown compound) 0.0002 to 0.001 mg/ml, Km(1-Phosphatidyl-D-myo-inositol 4,5-bisphosphate) 6e-06 M, Vmax 1.167e-05 mol s^-1 g^-1, concentration(ATP) 0.0001 M, concentration(1-Phosphatidyl-D-myo-inositol 4,5-bisphosphate) 0 to 0.0001 M
Saccharomyces cerevisiae: phosphatidylinositol-4,5-bisphosphate 3-kinase (EC 2.7.1.153), ARG82 (P07250). Source: Inositol polyphosphate multikinase is a nuclear PI3-kinase with transcriptional regulatory activity (PMID 16123124).
  - forward direction; rate law Michaelis-Menten; recombinant; pH 7.4, 30 °C; concentration(unknown compound) 0.0002 to 0.001 mg/ml, Vmax 8.333e-06 mol s^-1 g^-1, Km(1-Phosphatidyl-D-myo-inositol 4,5-bisphosphate) 3e-05 M, concentration(1-Phosphatidyl-D-myo-inositol 4,5-bisphosphate) 0 to 0.0001 M

Reaction: ATP + 1-Phosphatidyl-D-myo-inositol 4,5-bisphosphate <-> ADP + Phosphatidylinositol-3,4,5-trisphosphate (SABIO-RK)